A KEGG ortholog group

## Functional classification
  KEGG Orthology (KO) > Brite Hierarchies > Protein families: signaling and cellular processes > Transporters
  Transporters > ABC transporters, prokaryotic type > ABC-2 type and other transporters > Heterocyst specific transporter

Name of this ortholog: DevC family ABC transport system permease protein
KEGG ortholog K25169
Symbol: devC

## Genes in model organisms
  Synechocystis sp. PCC 6803: ABC-transporter DevC homologue

## Cross-references
  COG: COG0577
  TC: 3.A.1.114

## References
  Moslavac S et al. A TolC-like protein is required for heterocyst development in Anabaena sp. strain PCC 7120. J Bacteriol 189:7887-95 (2007) doi:10.1128/JB.00750-07
  Fiedler G et al. The DevBCA exporter is essential for envelope formation in heterocysts of the cyanobacterium Anabaena sp. strain PCC 7120. Mol Microbiol 27:1193-202 (1998) PMID:9570404
